RHEA:74403: prostaglandin D2(out) + 2 (S)-lactate(in) = prostaglandin D2(in) + 2 (S)-lactate(out)

Left side:
- prostaglandin D2 [prostaglandin D2(1−)] (outside): CHEBI:57406; formula C20H31O5, charge -1; SMILES CCCCC[C@H](O)/C=C/[C@H]1C(=O)C[C@H](O)[C@@H]1C/C=C\CCCC(=O)[O-]
- 2 x (S)-lactate (inside): CHEBI:16651; formula C3H5O3, charge -1; SMILES C[C@H](O)C(=O)[O-]
Right side:
- prostaglandin D2 [prostaglandin D2(1−)] (inside): CHEBI:57406; formula C20H31O5, charge -1; SMILES CCCCC[C@H](O)/C=C/[C@H]1C(=O)C[C@H](O)[C@@H]1C/C=C\CCCC(=O)[O-]
- 2 x (S)-lactate (outside): CHEBI:16651; formula C3H5O3, charge -1; SMILES C[C@H](O)C(=O)[O-]
Reaction SMILES (left to right): CCCCC[C@H](O)/C=C/[C@H]1C(=O)C[C@H](O)[C@@H]1C/C=C\CCCC(=O)[O-].C[C@H](O)C(=O)[O-].C[C@H](O)C(=O)[O-]>>CCCCC[C@H](O)/C=C/[C@H]1C(=O)C[C@H](O)[C@@H]1C/C=C\CCCC(=O)[O-].C[C@H](O)C(=O)[O-].C[C@H](O)C(=O)[O-]
Status: approved, transport across a membrane, chemically balanced.

Enzymes curated in Swiss-Prot (3 proteins, 3 organisms):
- Homo sapiens (Human): SLCO2A1, Solute carrier organic anion transporter family member 2A1 (Q92959; curator inference; PMID:10484490, PMID:8787677)
- Mus musculus (Mouse): Slco2a1, Solute carrier organic anion transporter family member 2A1 (Q9EPT5; curator inference; PMID:10484490)
- Rattus norvegicus (Rat): Slco2a1, Solute carrier organic anion transporter family member 2A1 (Q00910; by similarity)

Literature: PMID:8787677
